# ACIAD3613 - Moraxellaceae

Organism: Moraxellaceae
Source: RegPrecise 3
Regulator type: Transcription factor
Genomes: Acinetobacter sp. ADP1 (1 genes); Acinetobacter baumannii AB0057 (1 genes)
Most common sites: ATCTGTACTTC-(18)-ATCTGTAATGG, TTCTGTGCTGC-(18)-ATCTGTACTGG

Regulated gene orthologs, most conserved first:
- AB57_3895 (hypothetical protein): 2 of 2 genomes (ACIAD3614, AB57_3895)

Regulator family: GntR/MocR
